3-chloro-4-(2-amino-3-chlorophenyl)pyrrole (cpd23571) in ModelSEED biochemistry

formula C10H8Cl2N2, charge 0, mass 226.0; SMILES Nc1c(Cl)cccc1-c1c[nH]cc1Cl; InChIKey RWAXAHFFXZKMPA-UHFFFAOYSA-N

Synonyms: 2-chloro-6-(4-chloro-1H-pyrrol-3-yl)aniline; WB 2838; WB-2838; aminopyrrolnitrin

MetaCyc CPD-12775; ChEBI 85786

Formed in:
- Cl- + 2-chloro-6-(1H-pyrrol-3-yl)aniline <=> H+ + 3-chloro-4-(2-amino-3-chlorophenyl)pyrrole (rxn22142)
- O2 + H+ + Cl- + FADH2 + 2-chloro-6-(1H-pyrrol-3-yl)aniline => 2 H2O + FAD + 3-chloro-4-(2-amino-3-chlorophenyl)pyrrole (rxn43285)
Consumed in:
- O2 + 3-chloro-4-(2-amino-3-chlorophenyl)pyrrole <=> 2 H+ + Pyrrolnitrin (rxn22143)
- O2 + H+ + 3-chloro-4-(2-amino-3-chlorophenyl)pyrrole + NADH-P-OR-NOP <=> H2O + NAD-P-OR-NOP + N-[2-chloro-6-(4-chloro-1H-pyrrol-3-yl)phenyl]hydroxylamine (rxn41326)
- 2 O2 + H+ + 3-chloro-4-(2-amino-3-chlorophenyl)pyrrole + NADH-P-OR-NOP <=> 2 H2O + Pyrrolnitrin + NAD-P-OR-NOP (rxn45560)
- NADPH + 2 O2 + H+ + 3-chloro-4-(2-amino-3-chlorophenyl)pyrrole => 2 H2O + NADP + Pyrrolnitrin (rxn52221)